Mammary
Organism: Homo sapiens
Source: UniProt tissue, tissue

Members (9):
1. ASRGL1, CAVIN3, HSD17B12, MUC4, MUCL1, MYO5C, NAA15, SIGLEC9, TMUB1